OptFlux repository model Nmb_iTM560: Transport (part 1 of 2)
Organism: an organism that the file does not name
403 reactions and 72 genes.
The model file names no subsystems; reactions are grouped by the subsystem or pathway that their identifiers have in BiGG, VMH, KEGG or MetaCyc, so a group may be only a fragment of its pathway.

reaction | equation | compartment | EC | gene rule | PMID
Agt | Silver [cytosol] + H+ [extracellular space] -> Silver [extracellular space] + H+ [cytosol] | several | - | NMB1714 | -
AKGt3pp | 2-Oxoglutarate [periplasm] + Sodium [periplasm] -> 2-Oxoglutarate [cytosol] + Sodium [cytosol] | several | - | NMB0470 or NMB0792 or NMB2133 | -
ALADt | D-Alanine [periplasm] -> D-Alanine [cytosol] | several | - | Orphan | -
ALAt1pp | L-Alanine [periplasm] + H+ [periplasm] <-> L-Alanine [cytosol] + H+ [cytosol] | several | - | NMB1647 or NMB0194 | -
ARGt1pp | L-Arginine [periplasm] + H+ [periplasm] <-> L-Arginine [cytosol] + H+ [cytosol] | several | - | NMB1647 or NMB0194 | -
ASNt1pp | L-Asparagine [periplasm] + H+ [periplasm] <-> L-Asparagine [cytosol] + H+ [cytosol] | several | - | NMB1647 or NMB0194 | -
ASNt2pp | L-Asparagine [periplasm] + Sodium [periplasm] <-> L-Asparagine [cytosol] + Sodium [cytosol] | several | - | NMB2133 | -
ASPt1pp | L-Aspartate [periplasm] + H+ [periplasm] <-> L-Aspartate [cytosol] + H+ [cytosol] | several | - | NMB1647 or NMB0194 | -
CAPStex | capsule_NM [cytosol] + ATP C10H12N5O13P3 [cytosol] + H2O [cytosol] -> capsule_NM [extracellular space] + Phosphate [cytosol] + ADP C10H12N5O10P2 [cytosol] + H+ [cytosol] | several | - | NMB0071 and NMB0072 and NMB0073 and NMB0074 | -
CAt1pp | Sodium [periplasm] + ca2 [cytosol] <-> Sodium [cytosol] + ca2 [periplasm] | several | - | Orphan | -
CITt1pp | Citrate [periplasm] + Sodium [periplasm] -> Citrate [cytosol] + Sodium [cytosol] | several | - | NMB0792 | -
CLt4 | Chloride [periplasm] -> Chloride [cytosol] | several | - | NMB0982 or NMB2006 | -
COtex | Carbon monoxide [extracellular space] <-> Carbon monoxide [periplasm] | several | - | NMB1429 or NMB2039 | -
COtpp | Carbon monoxide [periplasm] <-> Carbon monoxide [cytosol] | several | - | Sgene | -
CYSt1pp | L-Cysteine [periplasm] + H+ [periplasm] <-> L-Cysteine [cytosol] + H+ [cytosol] | several | - | NMB1647 or NMB0194 | -
CYSt2pp | L-Cysteine [periplasm] + Sodium [periplasm] <-> L-Cysteine [cytosol] + Sodium [cytosol] | several | - | NMB2133 | -
DHAPtex | Dihydroxyacetone phosphate [extracellular space] <-> Dihydroxyacetone phosphate [periplasm] | several | - | NMB1429 or NMB2039 | -
DLACt2pp | H+ [periplasm] + D-Lactate [periplasm] <-> H+ [cytosol] + D-Lactate [cytosol] | several | - | NMB1712 or NMB0543 | -
DM_BIOMASS | M_biomass [cytosol] -> M_biomass_xt [extra_organism] | several | - | - | -
DM_BV | Biliverdin cytosol [cytosol] -> M_biliverd_b_xt [extra_organism] | several | - | - | -
DM_CAPBIOMASS | M_capminusbiomass [cytosol] -> M_capminusbiomass_xt [extra_organism] | several | - | - | -
DM_ESSBIOMASS | M_essbiomass [cytosol] -> M_essbiomass_xt [extra_organism] | several | - | - | -
DM_HMFURN | 4-hydroxy-5-methyl-3(2H)-furanone [cytosol] -> M_hmfurn_b_xt [extra_organism] | several | - | - | -
DM_PAP | Adenosine 3',5'-bisphosphate [cytosol] -> M_pap_b_xt [extra_organism] | several | - | - | -
DM_UREA | Urea CH4N2O [cytosol] -> M_urea_b_xt [extra_organism] | several | - | - | -
EX_15dap_e_ | 1,5-Diaminopentane [extracellular space] -> M_15dap_b_xt [extra_organism] | several | - | - | -
EX_1p3h5c_e_ | L 1 Pyrroline 3 hydroxy 5 carboxylate C5H6NO3 [extracellular space] -> M_1p3h5c_b_xt [extra_organism] | several | - | - | -
EX_2ddglcn_e_ | 2-Dehydro-3-deoxy-D-gluconate [extracellular space] -> M_2ddglcn_b_xt [extra_organism] | several | - | - | -
EX_34dhpac_e_ | 3,4-Dihydroxyphenylacetaldehyde [extracellular space] -> M_34dhpac_b_xt [extra_organism] | several | - | - | -
EX_3amp_e_ | 3 AMP C10H12N5O7P [extracellular space] -> M_3amp_b_xt [extra_organism] | several | - | - | -
EX_3cmp_e_ | 3 CMP C9H12N3O8P [extracellular space] -> M_3cmp_b_xt [extra_organism] | several | - | - | -
EX_3hcinnm_e_ | 3-hydroxycinnamic acid [extracellular space] -> M_3hcinnm_b_xt [extra_organism] | several | - | - | -
EX_3hpppn_e_ | 3-(3-hydroxy-phenyl)propionate [extracellular space] -> M_3hpppn_b_xt [extra_organism] | several | - | - | -
EX_3ump_e_ | 3 UMP C9H11N2O9P [extracellular space] -> M_3ump_b_xt [extra_organism] | several | - | - | -
EX_4abut_e_ | 4-Aminobutanoate [extracellular space] -> M_4abut_b_xt [extra_organism] | several | - | - | -
EX_4hoxpacd_e_ | 4-Hydroxyphenylacetaldehyde [extracellular space] -> M_4hoxpacd_b_xt [extra_organism] | several | - | - | -
EX_5dglcn_e_ | 5-Dehydro-D-gluconate [extracellular space] -> M_5dglcn_b_xt [extra_organism] | several | - | - | -
EX_ac_e_ | Acetate [extracellular space] -> M_ac_b_xt [extra_organism] | several | - | - | -
EX_acac_e_ | Acetoacetate [extracellular space] -> M_acac_b_xt [extra_organism] | several | - | - | -
EX_acald_e_ | Acetaldehyde [extracellular space] -> M_acald_b_xt [extra_organism] | several | - | - | -
EX_acgal_e_ | N-Acetyl-D-galactosamine [extracellular space] -> M_acgal_b_xt [extra_organism] | several | - | - | -
EX_acgam_e_ | N-Acetyl-D-glucosamine [extracellular space] -> M_acgam_b_xt [extra_organism] | several | - | - | -
EX_acgam1p_e_ | N-Acetyl-D-glucosamine 1-phosphate [extracellular space] -> M_acgam1p_b_xt [extra_organism] | several | - | - | -
EX_acmana_e_ | N-Acetyl-D-mannosamine [extracellular space] -> M_acmana_b_xt [extra_organism] | several | - | - | -
EX_acmum_e_ | N-Acetylmuramate [extracellular space] -> M_acmum_b_xt [extra_organism] | several | - | - | -
EX_acser_e_ | O-Acetyl-L-serine [extracellular space] -> M_acser_b_xt [extra_organism] | several | - | - | -
EX_ade_e_ | Adenine [extracellular space] -> M_ade_b_xt [extra_organism] | several | - | - | -
EX_agm_e_ | Agmatine [extracellular space] -> M_agm_b_xt [extra_organism] | several | - | - | -
EX_akg_e_ | 2-Oxoglutarate [extracellular space] -> M_akg_b_xt [extra_organism] | several | - | - | -
EX_ala_B_e_ | Beta-Alanine [extracellular space] -> M_ala_B_b_xt [extra_organism] | several | - | - | -
EX_ala_D_e_ | D-Alanine [extracellular space] -> M_ala_D_b_xt [extra_organism] | several | - | - | -
EX_ala_L_e_ | L-Alanine [extracellular space] -> M_ala_L_b_xt [extra_organism] | several | - | - | -
EX_alaala_e_ | D-Alanyl-D-alanine [extracellular space] -> M_alaala_b_xt [extra_organism] | several | - | - | -
EX_all_D_e_ | D-Allose [extracellular space] -> M_all_D_b_xt [extra_organism] | several | - | - | -
EX_alltn_e_ | Allantoin [extracellular space] -> M_alltn_b_xt [extra_organism] | several | - | - | -
EX_amp_e_ | AMP C10H12N5O7P [extracellular space] -> M_amp_b_xt [extra_organism] | several | - | - | -
EX_anhgm_e_ | N-Acetyl-D-glucosamine(anhydrous)N-Acetylmuramic acid [extracellular space] -> M_anhgm_b_xt [extra_organism] | several | - | - | -
EX_arab_L_e_ | L-Arabinose [extracellular space] -> M_arab_L_b_xt [extra_organism] | several | - | - | -
EX_arg_L_e_ | L-Arginine [extracellular space] -> M_arg_L_b_xt [extra_organism] | several | - | - | -
EX_ascb_L_e_ | L-Ascorbate [extracellular space] -> M_ascb_L_b_xt [extra_organism] | several | - | - | -
EX_asn_L_e_ | L-Asparagine [extracellular space] -> M_asn_L_b_xt [extra_organism] | several | - | - | -
EX_aso3_e_ | Arsenite [extracellular space] -> M_aso3_b_xt [extra_organism] | several | - | - | -
EX_asp_L_e_ | L-Aspartate [extracellular space] -> M_asp_L_b_xt [extra_organism] | several | - | - | -
EX_but_e_ | Butyrate (n-C4:0) [extracellular space] -> M_but_b_xt [extra_organism] | several | - | - | -
EX_butso3_e_ | Butanesulfonate [extracellular space] -> M_butso3_b_xt [extra_organism] | several | - | - | -
EX_ca2_e_ | ca2 [extracellular space] <-> M_ca2_b_xt [extra_organism] | several | - | - | -
EX_cd2_e_ | Cadmium [extracellular space] -> M_cd2_b_xt [extra_organism] | several | - | - | -
EX_cgly_e_ | Cys Gly C5H10N2O3S [extracellular space] -> M_cgly_b_xt [extra_organism] | several | - | - | -
EX_chol_e_ | Choline C5H14NO [extracellular space] -> M_chol_b_xt [extra_organism] | several | - | - | -
EX_cit_e_ | Citrate [extracellular space] -> M_cit_b_xt [extra_organism] | several | - | - | -
EX_cl_e_ | Chloride [extracellular space] <-> M_cl_b_xt [extra_organism] | several | - | - | -
EX_cmp_e_ | CMP C9H12N3O8P [extracellular space] -> M_cmp_b_xt [extra_organism] | several | - | - | -
EX_co_e_ | Carbon monoxide [extracellular space] -> M_co_b_xt [extra_organism] | several | - | - | -
EX_co2_e_ | CO2 [extracellular space] <-> M_co2_b_xt [extra_organism] | several | - | - | -
EX_cobalt2_e_ | Co2+ [extracellular space] <-> M_cobalt2_b_xt [extra_organism] | several | - | - | -
EX_colipa_e_ | Core oligosaccharide lipid A [extracellular space] -> M_colipa_b_xt [extra_organism] | several | - | - | -
EX_crn_e_ | L-Carnitine [extracellular space] -> M_crn_b_xt [extra_organism] | several | - | - | -
EX_csn_e_ | Cytosine [extracellular space] -> M_csn_b_xt [extra_organism] | several | - | - | -
EX_cu_e_ | Cu+ [extracellular space] -> M_cu_b_xt [extra_organism] | several | - | - | -
EX_cu2_e_ | cu2 [extracellular space] <-> M_cu2_b_xt [extra_organism] | several | - | - | -
EX_cyan_e_ | Hydrogen cyanide [extracellular space] -> M_cyan_b_xt [extra_organism] | several | - | - | -
EX_cynt_e_ | Cyanate [extracellular space] -> M_cynt_b_xt [extra_organism] | several | - | - | -
EX_cys_D_e_ | D-Cysteine [extracellular space] -> M_cys_D_b_xt [extra_organism] | several | - | - | -
EX_cys_L_e_ | L-Cysteine [extracellular space] -> M_cys_L_b_xt [extra_organism] | several | - | - | -
EX_cytd_e_ | Cytidine [extracellular space] -> M_cytd_b_xt [extra_organism] | several | - | - | -
EX_damp_e_ | DAMP C10H12N5O6P [extracellular space] -> M_damp_b_xt [extra_organism] | several | - | - | -
EX_dca_e_ | Decanoate (n-C10:0) [extracellular space] -> M_dca_b_xt [extra_organism] | several | - | - | -
EX_dcmp_e_ | DCMP C9H12N3O7P [extracellular space] -> M_dcmp_b_xt [extra_organism] | several | - | - | -
EX_ddca_e_ | Dodecanoate (n-C12:0) [extracellular space] -> M_ddca_b_xt [extra_organism] | several | - | - | -
EX_dgmp_e_ | DGMP C10H12N5O7P [extracellular space] -> M_dgmp_b_xt [extra_organism] | several | - | - | -
EX_dgsn_e_ | Deoxyguanosine [extracellular space] -> M_dgsn_b_xt [extra_organism] | several | - | - | -
EX_dha_e_ | Dihydroxyacetone [extracellular space] -> M_dha_b_xt [extra_organism] | several | - | - | -
EX_dhap_e_ | Dihydroxyacetone phosphate [extracellular space] -> M_dhap_b_xt [extra_organism] | several | - | - | -
EX_dimp_e_ | DIMP C10H12N4O7P [extracellular space] -> M_dimp_b_xt [extra_organism] | several | - | - | -
EX_din_e_ | Deoxyinosine [extracellular space] -> M_din_b_xt [extra_organism] | several | - | - | -
EX_dms_e_ | Dimethyl sulfide [extracellular space] -> M_dms_b_xt [extra_organism] | several | - | - | -
EX_dmso_e_ | Dimethyl sulfoxide [extracellular space] -> M_dmso_b_xt [extra_organism] | several | - | - | -
EX_dopa_e_ | Dopamine [extracellular space] -> M_dopa_b_xt [extra_organism] | several | - | - | -
EX_dtmp_e_ | DTMP C10H13N2O8P [extracellular space] -> M_dtmp_b_xt [extra_organism] | several | - | - | -
EX_dump_e_ | DUMP C9H11N2O8P [extracellular space] -> M_dump_b_xt [extra_organism] | several | - | - | -
EX_e4hglu_e_ | L erythro 4 Hydroxyglutamate C5H8NO5 [extracellular space] -> M_e4hglu_b_xt [extra_organism] | several | - | - | -
EX_enlipa_e_ | Phosphoethanolamine KDO(2)-lipid (A) [extracellular space] -> M_enlipa_b_xt [extra_organism] | several | - | - | -
EX_etha_e_ | Ethanolamine [extracellular space] -> M_etha_b_xt [extra_organism] | several | - | - | -
EX_ethso3_e_ | Ethanesulfonate [extracellular space] -> M_ethso3_b_xt [extra_organism] | several | - | - | -
EX_etoh_e_ | Ethanol [extracellular space] -> M_etoh_b_xt [extra_organism] | several | - | - | -
EX_f6p_e_ | D-Fructose 6-phosphate [extracellular space] -> M_f6p_b_xt [extra_organism] | several | - | - | -
EX_fald_e_ | Formaldehyde [extracellular space] -> M_fald_b_xt [extra_organism] | several | - | - | -
EX_fe2_e_ | Fe2+ [extracellular space] -> M_fe2_b_xt [extra_organism] | several | - | - | -
EX_fe3_e_ | Iron (Fe3+) [extracellular space] <-> M_fe3_b_xt [extra_organism] | several | - | - | -
EX_for_e_ | Formate [extracellular space] -> M_for_b_xt [extra_organism] | several | - | - | -
EX_fru_e_ | D-Fructose [extracellular space] -> M_fru_b_xt [extra_organism] | several | - | - | -
EX_frulys_e_ | Fructoselysine [extracellular space] -> M_frulys_b_xt [extra_organism] | several | - | - | -
EX_fruur_e_ | D-Fructuronate [extracellular space] -> M_fruur_b_xt [extra_organism] | several | - | - | -
EX_fuc_L_e_ | L-Fucose [extracellular space] -> M_fuc_L_b_xt [extra_organism] | several | - | - | -
EX_fum_e_ | Fumarate [extracellular space] -> M_fum_b_xt [extra_organism] | several | - | - | -
EX_g1p_e_ | D-Glucose 1-phosphate [extracellular space] -> M_g1p_b_xt [extra_organism] | several | - | - | -
EX_g3pc_e_ | Sn-Glycero-3-phosphocholine [extracellular space] -> M_g3pc_b_xt [extra_organism] | several | - | - | -
EX_g3pe_e_ | Sn-Glycero-3-phosphoethanolamine [extracellular space] -> M_g3pe_b_xt [extra_organism] | several | - | - | -
EX_g3pg_e_ | Glycerophosphoglycerol [extracellular space] -> M_g3pg_b_xt [extra_organism] | several | - | - | -
EX_g3pi_e_ | Sn-Glycero-3-phospho-1-inositol [extracellular space] -> M_g3pi_b_xt [extra_organism] | several | - | - | -
EX_g3ps_e_ | Glycerophosphoserine [extracellular space] -> M_g3ps_b_xt [extra_organism] | several | - | - | -
EX_g6p_e_ | D-Glucose 6-phosphate [extracellular space] -> M_g6p_b_xt [extra_organism] | several | - | - | -
EX_gal_bD_e_ | Beta D-Galactose [extracellular space] -> M_gal_bD_b_xt [extra_organism] | several | - | - | -
EX_gal_e_ | D-Galactose [extracellular space] -> M_gal_b_xt [extra_organism] | several | - | - | -
EX_gal1p_e_ | Alpha-D-Galactose 1-phosphate [extracellular space] -> M_gal1p_b_xt [extra_organism] | several | - | - | -
EX_galct_D_e_ | D-Galactarate [extracellular space] -> M_galct_D_b_xt [extra_organism] | several | - | - | -
EX_galctn_D_e_ | D-Galactonate [extracellular space] -> M_galctn_D_b_xt [extra_organism] | several | - | - | -
EX_galctn_L_e_ | L-Galactonate [extracellular space] -> M_galctn_L_b_xt [extra_organism] | several | - | - | -
EX_galt_e_ | Galactitol [extracellular space] -> M_galt_b_xt [extra_organism] | several | - | - | -
EX_galur_e_ | D-Galacturonate [extracellular space] -> M_galur_b_xt [extra_organism] | several | - | - | -
EX_gam_e_ | D-Glucosamine [extracellular space] -> M_gam_b_xt [extra_organism] | several | - | - | -
EX_gam6p_e_ | D-Glucosamine 6-phosphate [extracellular space] -> M_gam6p_b_xt [extra_organism] | several | - | - | -
EX_gbbtn_e_ | Gamma-butyrobetaine [extracellular space] -> M_gbbtn_b_xt [extra_organism] | several | - | - | -
EX_gdp_e_ | GDP C10H12N5O11P2 [extracellular space] -> M_gdp_b_xt [extra_organism] | several | - | - | -
EX_glc_D_e_ | D-Glucose [extracellular space] <-> M_glc_D_b_xt [extra_organism] | several | - | - | -
EX_glcn_e_ | D-Gluconate [extracellular space] -> M_glcn_b_xt [extra_organism] | several | - | - | -
EX_glcr_e_ | D-Glucarate [extracellular space] -> M_glcr_b_xt [extra_organism] | several | - | - | -
EX_glcur_e_ | D-Glucuronate [extracellular space] -> M_glcur_b_xt [extra_organism] | several | - | - | -
EX_glcur1p_e_ | D-Glucuronate 1-phosphate [extracellular space] -> M_glcur1p_b_xt [extra_organism] | several | - | - | -
EX_gln_L_e_ | L-Glutamine [extracellular space] -> M_gln_L_b_xt [extra_organism] | several | - | - | -
EX_glu_L_e_ | L-Glutamate [extracellular space] -> M_glu_L_b_xt [extra_organism] | several | - | - | -
EX_gly_e_ | Glycine [extracellular space] -> M_gly_b_xt [extra_organism] | several | - | - | -
EX_glyald_e_ | D-Glyceraldehyde [extracellular space] -> M_glyald_b_xt [extra_organism] | several | - | - | -
EX_glyb_e_ | Glycine betaine [extracellular space] -> M_glyb_b_xt [extra_organism] | several | - | - | -
EX_glyc_e_ | Glycerol [extracellular space] -> M_glyc_b_xt [extra_organism] | several | - | - | -
EX_glyc_R_e_ | glyc_R [extracellular space] -> M_glyc_R_b_xt [extra_organism] | several | - | - | -
EX_glyc2p_e_ | Glycerol 2-phosphate [extracellular space] -> M_glyc2p_b_xt [extra_organism] | several | - | - | -
EX_glyc3p_e_ | Glycerol 3-phosphate [extracellular space] -> M_glyc3p_b_xt [extra_organism] | several | - | - | -
EX_glyclt_e_ | Glycolate C2H3O3 [extracellular space] -> M_glyclt_b_xt [extra_organism] | several | - | - | -
EX_gmp_e_ | GMP C10H12N5O8P [extracellular space] -> M_gmp_b_xt [extra_organism] | several | - | - | -
EX_gsn_e_ | Guanosine [extracellular space] -> M_gsn_b_xt [extra_organism] | several | - | - | -
EX_gthox_e_ | Oxidized glutathione [extracellular space] -> M_gthox_b_xt [extra_organism] | several | - | - | -
EX_gthrd_e_ | Reduced glutathione [extracellular space] -> M_gthrd_b_xt [extra_organism] | several | - | - | -
EX_gtp_e_ | GTP C10H12N5O14P3 [extracellular space] -> M_gtp_b_xt [extra_organism] | several | - | - | -
EX_gua_e_ | Guanine [extracellular space] -> M_gua_b_xt [extra_organism] | several | - | - | -
EX_h_e_ | H+ [extracellular space] <-> M_h_b_xt [extra_organism] | several | - | - | -
EX_h2_e_ | Hydrogen [extracellular space] -> M_h2_b_xt [extra_organism] | several | - | - | -
EX_h2o_e_ | H2O [extracellular space] <-> M_h2o_b_xt [extra_organism] | several | - | - | -
EX_h2o2_e_ | Hydrogen peroxide [extracellular space] -> M_h2o2_b_xt [extra_organism] | several | - | - | -
EX_h2s_e_ | Hydrogen sulfide [extracellular space] -> M_h2s_b_xt [extra_organism] | several | - | - | -
EX_hdca_e_ | Hexadecanoate (n-C16:0) [extracellular space] -> M_hdca_b_xt [extra_organism] | several | - | - | -
EX_hdcea_e_ | Hexadecenoate (n-C16:1) [extracellular space] -> M_hdcea_b_xt [extra_organism] | several | - | - | -
EX_hg2_e_ | Mercury charged 2 Hg [extracellular space] -> M_hg2_b_xt [extra_organism] | several | - | - | -
EX_HgFe3_e_ | HgFe3 [extracellular space] -> M_HgFe3_b_xt [extra_organism] | several | - | - | -
EX_his_L_e_ | L-Histidine [extracellular space] -> M_his_L_b_xt [extra_organism] | several | - | - | -
EX_hom_L_e_ | L-Homoserine [extracellular space] -> M_hom_L_b_xt [extra_organism] | several | - | - | -
EX_hxa_e_ | Hexanoate (n-C6:0) [extracellular space] -> M_hxa_b_xt [extra_organism] | several | - | - | -
EX_hxan_e_ | Hypoxanthine [extracellular space] -> M_hxan_b_xt [extra_organism] | several | - | - | -
EX_idon_L_e_ | L-Idonate [extracellular space] -> M_idon_L_b_xt [extra_organism] | several | - | - | -
EX_ile_L_e_ | L-Isoleucine [extracellular space] -> M_ile_L_b_xt [extra_organism] | several | - | - | -
EX_imp_e_ | IMP C10H11N4O8P [extracellular space] -> M_imp_b_xt [extra_organism] | several | - | - | -
EX_indole_e_ | Indole [extracellular space] -> M_indole_b_xt [extra_organism] | several | - | - | -
EX_inost_e_ | Myo-Inositol [extracellular space] -> M_inost_b_xt [extra_organism] | several | - | - | -
EX_isetac_e_ | Isethionic acid [extracellular space] -> M_isetac_b_xt [extra_organism] | several | - | - | -
EX_k_e_ | Potassium [extracellular space] <-> M_k_b_xt [extra_organism] | several | - | - | -
EX_lac_D_e_ | D-Lactate [extracellular space] -> M_lac_D_b_xt [extra_organism] | several | - | - | -
EX_lac_L_e_ | L-Lactate [extracellular space] -> M_lac_L_b_xt [extra_organism] | several | - | - | -
EX_LalaDgluMdap_e_ | L-alanine-D-glutamate-meso-2,6-diaminoheptanedioate [extracellular space] -> M_LalaDgluMdap_b_xt [extra_organism] | several | - | - | -
EX_LalaDgluMdapDala_e_ | L-alanine-D-glutamate-meso-2,6-diaminoheptanedioate-D-alanine [extracellular space] -> M_LalaDgluMdapDala_b_xt [extra_organism] | several | - | - | -
EX_lcts_e_ | Lactose C12H22O11 [extracellular space] -> M_lcts_b_xt [extra_organism] | several | - | - | -
EX_leu_L_e_ | L-Leucine [extracellular space] -> M_leu_L_b_xt [extra_organism] | several | - | - | -
EX_LfFe3_e_ | LfFe3 [extracellular space] -> M_LfFe3_b_xt [extra_organism] | several | - | - | -
EX_lipa_e_ | KDO(2)-lipid (A) [extracellular space] -> M_lipa_b_xt [extra_organism] | several | - | - | -
EX_lys_L_e_ | L-Lysine [extracellular space] -> M_lys_L_b_xt [extra_organism] | several | - | - | -
EX_lyx_L_e_ | L-Lyxose [extracellular space] -> M_lyx_L_b_xt [extra_organism] | several | - | - | -
EX_mal_D_e_ | D-Malate [extracellular space] -> M_mal_D_b_xt [extra_organism] | several | - | - | -
EX_mal_L_e_ | L-Malate [extracellular space] -> M_mal_L_b_xt [extra_organism] | several | - | - | -
EX_malt_e_ | Maltose C12H22O11 [extracellular space] -> M_malt_b_xt [extra_organism] | several | - | - | -
EX_man_e_ | D-Mannose [extracellular space] -> M_man_b_xt [extra_organism] | several | - | - | -
EX_man6p_e_ | D-Mannose 6-phosphate [extracellular space] -> M_man6p_b_xt [extra_organism] | several | - | - | -
EX_manglyc_e_ | 2(alpha-D-Mannosyl)-D-glycerate [extracellular space] -> M_manglyc_b_xt [extra_organism] | several | - | - | -
EX_melib_e_ | Melibiose C12H22O11 [extracellular space] -> M_melib_b_xt [extra_organism] | several | - | - | -
EX_met_D_e_ | D-Methionine [extracellular space] -> M_met_D_b_xt [extra_organism] | several | - | - | -
EX_met_L_e_ | L-Methionine [extracellular space] -> M_met_L_b_xt [extra_organism] | several | - | - | -
EX_metsox_R_L_e_ | L-methionine-R-sulfoxide [extracellular space] -> M_metsox_R_L_b_xt [extra_organism] | several | - | - | -
EX_metsox_S_L_e_ | L-Methionine Sulfoxide [extracellular space] -> M_metsox_S_L_b_xt [extra_organism] | several | - | - | -
EX_mg2_e_ | Magnesium [extracellular space] <-> M_mg2_b_xt [extra_organism] | several | - | - | -
EX_mmet_e_ | S-Methyl-L-methionine [extracellular space] -> M_mmet_b_xt [extra_organism] | several | - | - | -
EX_mn2_e_ | Manganese [extracellular space] <-> M_mn2_b_xt [extra_organism] | several | - | - | -
EX_mnl_e_ | D-Mannitol [extracellular space] -> M_mnl_b_xt [extra_organism] | several | - | - | -
EX_mobd_e_ | Molybdate [extracellular space] <-> M_mobd_b_xt [extra_organism] | several | - | - | -
EX_mso3_e_ | Methanesulfonate [extracellular space] -> M_mso3_b_xt [extra_organism] | several | - | - | -
EX_n2o_e_ | Nitrous oxide [extracellular space] -> M_n2o_b_xt [extra_organism] | several | - | - | -
EX_na1_e_ | Sodium [extracellular space] <-> M_na1_b_xt [extra_organism] | several | - | - | -
EX_nac_e_ | Nicotinate [extracellular space] -> M_nac_b_xt [extra_organism] | several | - | - | -
EX_nh4_e_ | Ammonium [extracellular space] <-> M_nh4_b_xt [extra_organism] | several | - | - | -
EX_ni2_e_ | Nickel [extracellular space] -> M_ni2_b_xt [extra_organism] | several | - | - | -
EX_nmn_e_ | NMN C11H14N2O8P [extracellular space] -> M_nmn_b_xt [extra_organism] | several | - | - | -
EX_no_e_ | Nitric oxide [extracellular space] -> M_no_b_xt [extra_organism] | several | - | - | -
EX_no2_e_ | Nitrite [extracellular space] -> M_no2_b_xt [extra_organism] | several | - | - | -
EX_no3_e_ | Nitrate [extracellular space] -> M_no3_b_xt [extra_organism] | several | - | - | -
EX_o2_e_ | O2 [extracellular space] <-> M_o2_b_xt [extra_organism] | several | - | - | -
EX_o2s_e_ | Superoxide anion [extracellular space] -> M_o2s_b_xt [extra_organism] | several | - | - | -
EX_oaa_e_ | Oxaloacetate [extracellular space] -> M_oaa_b_xt [extra_organism] | several | - | - | -
EX_ocdca_e_ | Octadecanoate (n-C18:0) [extracellular space] -> M_ocdca_b_xt [extra_organism] | several | - | - | -
EX_ocdcea_e_ | Octadecenoate (n-C18:1) [extracellular space] -> M_ocdcea_b_xt [extra_organism] | several | - | - | -
EX_octa_e_ | Octanoate (n-C8:0) [extracellular space] -> M_octa_b_xt [extra_organism] | several | - | - | -
EX_orn_e_ | Ornithine [extracellular space] -> M_orn_b_xt [extra_organism] | several | - | - | -
EX_orot_e_ | Orotate C5H3N2O4 [extracellular space] -> M_orot_b_xt [extra_organism] | several | - | - | -
EX_pacald_e_ | Phenylacetaldehyde [extracellular space] -> M_pacald_b_xt [extra_organism] | several | - | - | -
EX_peamn_e_ | Phenethylamine [extracellular space] -> M_peamn_b_xt [extra_organism] | several | - | - | -
EX_phe_L_e_ | L-Phenylalanine [extracellular space] -> M_phe_L_b_xt [extra_organism] | several | - | - | -
EX_pheme_e_ | Protoheme C34H30FeN4O4 [extracellular space] -> M_pheme_b_xt [extra_organism] | several | - | - | -
EX_pi_e_ | Phosphate [extracellular space] <-> M_pi_b_xt [extra_organism] | several | - | - | -
EX_pnto_R_e_ | pnto_R [extracellular space] -> M_pnto_R_b_xt [extra_organism] | several | - | - | -
EX_ppa_e_ | Propionate (n-C3:0) [extracellular space] -> M_ppa_b_xt [extra_organism] | several | - | - | -
EX_ppal_e_ | Propanal [extracellular space] -> M_ppal_b_xt [extra_organism] | several | - | - | -
EX_pppn_e_ | Phenylpropanoate [extracellular space] -> M_pppn_b_xt [extra_organism] | several | - | - | -
EX_ppt_e_ | Phosphonate [extracellular space] -> M_ppt_b_xt [extra_organism] | several | - | - | -
EX_pro_L_e_ | L-Proline [extracellular space] -> M_pro_L_b_xt [extra_organism] | several | - | - | -
EX_progly_e_ | L-Prolinylglycine [extracellular space] -> M_progly_b_xt [extra_organism] | several | - | - | -
EX_psclys_e_ | Psicoselysine [extracellular space] -> M_psclys_b_xt [extra_organism] | several | - | - | -
EX_pser_L_e_ | O-Phospho-L-serine [extracellular space] -> M_pser_L_b_xt [extra_organism] | several | - | - | -
EX_ptrc_e_ | Putrescine [extracellular space] -> M_ptrc_b_xt [extra_organism] | several | - | - | -
EX_pyr_e_ | Pyruvate [extracellular space] -> M_pyr_b_xt [extra_organism] | several | - | - | -
EX_r5p_e_ | Alpha-D-Ribose 5-phosphate [extracellular space] -> M_r5p_b_xt [extra_organism] | several | - | - | -
EX_rib_D_e_ | D-Ribose [extracellular space] -> M_rib_D_b_xt [extra_organism] | several | - | - | -
EX_rmn_e_ | L-Rhamnose [extracellular space] -> M_rmn_b_xt [extra_organism] | several | - | - | -
EX_sbt_D_e_ | D-Sorbitol [extracellular space] -> M_sbt_D_b_xt [extra_organism] | several | - | - | -
EX_ser_D_e_ | D-Serine [extracellular space] -> M_ser_D_b_xt [extra_organism] | several | - | - | -
EX_ser_L_e_ | L-Serine [extracellular space] -> M_ser_L_b_xt [extra_organism] | several | - | - | -
EX_skm_e_ | Shikimate [extracellular space] -> M_skm_b_xt [extra_organism] | several | - | - | -